Reaction catalysed:
- (2E)-geranyl diphosphate + H2O = 1,8-cineole + diphosphate
Rhea reactions: (2E)-geranyl diphosphate + H2O = 1,8-cineole + diphosphate (RHEA:32543)
Cofactors recorded on its proteins: Mg(2+) (12), Mn(2+) (10)
Pathways recorded on its proteins:
- Secondary metabolite biosynthesis; terpenoid biosynthesis (7)
- Terpene metabolism; oleoresin biosynthesis (4)

Swiss-Prot proteins (12 in 11 organisms):
- Arabidopsis thaliana (Mouse-ear cress): TPS27 (P0DI76), TPS23 (P0DI77)
- Nicotiana alata (Winged tobacco) (Persian tobacco): TER (H6WZF2)
- Nicotiana langsdorffii (Langsdorff's tobacco): TER (H2ELN1)
- Nicotiana suaveolens (Australian tobacco): CIN (A5Y5L5)
- Picea engelmannii x Picea glauca (Hybrid white spruce): TPS-Cin (F2XF98)
- Picea glauca (White spruce) (Pinus glauca): TPS-Cin (F2XFA2)
- Picea sitchensis (Sitka spruce) (Pinus sitchensis): TPS-Cin (C0PT35)
- Pinus contorta (Shore pine) (Lodgepole pine): TPS-1,8cin (R9QMZ0)
- Salvia fruticosa (Greek sage): CinS1 (A6XH05)
- Salvia officinalis (Sage): O81191
- Streptomyces clavuligerus: cnsA (B5GMG2)

This is EC 4.2.3.108, 1,8-cineole synthase.
Other names: 1,8-cineole cyclase
Class: Lyases (EC 4.-.-.-) > Carbon-oxygen lyases (EC 4.2.-.-) > Acting on phosphates (EC 4.2.3.-)
Comments:
- 1,8-cineole is the main product from the enzyme with just traces of other monoterpenoids.
- The oxygen atom is derived from water.
- The reaction proceeds via linalyl diphosphate and alpha-terpineol, the stereochemistry of both depends on the organism.
- However neither intermediate can substitute for geranyl diphosphate.
- The reaction in Salvia officinalis (sage) proceeds via (-)-(3R)-linalyl diphosphate while that in Arabidopsis (rock cress) proceeds via (+)-(3S)-linalyl diphosphate.
